Regulon: PtsR regulon
Organism: Bifidobacterium dentium Bd1
Source: RegPrecise 3
Regulator type: Transcription factor
Size: 3 genes in 2 operons
Method: comparative genomics reconstruction; positions are relative to the first gene's start codon
Biological process: Carbohydrate metabolism
Regulator family: LacI
Regulator locus tag: BDP_0252
Regulog: PtsR - Bifidobacteriaceae

Regulated operons:
- ptsI. Site: CGCAGAAAACGTTTTCCTTT at -174 (score 5.8). Genes: ptsI (BDP_0254): PTS system, enzyme I.
- hpr-ptsR. Site: AAAGGAAAACGTTTTCTGCG at -130 (score 5.8). Genes: hpr (BDP_0253): Phosphotransferase system, phosphocarrier HPr protein; ptsR (BDP_0252): Transcriptional regulator of general components of PTS, LacI family.
